Subunit: HDDC3
Organism: Homo sapiens

Complexes listed under this subunit:
HDDC3 x2 [PDB; PDB:3nr1, PDB:5vxa]